Organism: Escherichia coli (strain 55989 / EAEC)

Member: N-acetylmuramic acid 6-phosphate etherase, gene murQ (EC55989_2717), UniProt B7LCH2, EC 4.2.1.126
  N-acetyl-D-muramate 6-phosphate + H2O = N-acetyl-D-glucosamine 6-phosphate + (R)-lactate [RHEA:26410]
  Function: Specifically catalyzes the cleavage of the D-lactyl ether substituent of MurNAc 6-phosphate, producing GlcNAc 6-phosphate and D-lactate. Together with AnmK, is also required for the utilization of anhydro-N-acetylmuramic acid (anhMurNAc) either imported from the medium or derived from its own cell wall murein, and thus plays a role in cell wall recycling.
  Evidence for the pathway: by sequence model
Regulator: HTH-type transcriptional regulator MurR, gene murR (EC55989_2716), UniProt B7LCH1
  Function: Represses the expression of the murPQ operon involved in the uptake and degradation of N-acetylmuramic acid (MurNAc). Binds to two adjacent inverted repeats within the operator region. MurNAc 6-phosphate, the substrate of MurQ, is the specific inducer that weakens binding of MurR to the operator.

Pathway: N-acetylmuramate degradation (amino-sugar metabolism) in Escherichia coli (strain 55989 / EAEC).
